m-Cresol (cpd01041) in ModelSEED biochemistry

formula C7H8O, charge 0, mass 108.0; SMILES Cc1cccc(O)c1; InChIKey RLSSMJSEOOYNOY-UHFFFAOYSA-N

Synonyms: 1-hydroxy-3-methylbenzene; 3-Cresol; 3-Hydroxytoluene; 3-cresol; 3-hydroxytoluene; 3-methyl-1-hydroxybenzene; 3-methylphenol; hydroxy-3-methylbenzene

KEGG C01467; MetaCyc CPD-112; ChEBI 17231

Formed in:
- NADPH + O2 + H+ + Toluol => H2O + NADP + m-Cresol (rxn02541, EC 1.14.13.-)
- H+ + 6-Methylsalicylate => CO2 + m-Cresol (rxn02546, EC 4.1.1.52)
Consumed in:
- NADPH + O2 + H+ + m-Cresol => H2O + NADP + 3-Methylcatechol (rxn02545, EC 1.14.13.7)
- NADH + O2 + H+ + m-Cresol => H2O + NAD + 3-Hydroxybenzyl alcohol (rxn07480, EC 1.14.13.-)
- O2 + m-Cresol + Reduced flavin <=> H2O + H+ + 3-Hydroxybenzyl alcohol + Flavin (rxn41544)
- O2 + m-Cresol + Reduced flavin <=> H2O + H+ + Flavin + 1,4-dihydroxy-2-methylbenzene (rxn45330)
- O2 + m-Cresol + reduced [NADPH--hemoprotein reductase] <=> H2O + H+ + 3-Hydroxybenzyl alcohol + oxidized [NADPH--hemoprotein reductase] (rxn55215)